CDC42BPA (CDC42 binding protein kinase alpha)
Homo sapiens, PhosphoSitePlus regulatory sites

Protein type: EC 2.7.11.1; KINASE; Kinase, protein; Protein kinase, AGC; Protein kinase, Ser/Thr (non-receptor)
UniProt: Q5VT25

Modified sites with a known effect (3):
- S234 phosphorylation: MEDGTVQsSVAVGTP | domain Pkinase | function: enzymatic activity, induced | process: cytoskeletal reorganization | PMID 11283256
- T240 phosphorylation: QSSVAVGtPDYISPE | domain Pkinase | function: enzymatic activity, induced | process: cytoskeletal reorganization | PMID 11283256
- T403 phosphorylation: HLPFVGFtYTSSCVL | domain Pkinase_C | function: enzymatic activity, induced | process: cytoskeletal reorganization | PMID 11283256
